cyanidin 3-(p-coumaroyl)-glucoside (cpd24930) in ModelSEED biochemistry

formula C30H25O13, charge -1, mass 594.0; SMILES O=c1cc2oc(-c3ccc(O)c(O)c3)c(OC3O[C@H](C[O+]=C([O-])C=Cc4ccc(O)cc4)[C@@H](O)[C@H](O)[C@H]3O)cc-2c(=O)[cH-]1; InChIKey RJDNRKUZRODRLC-CQMULRQDSA-M

MetaCyc CPD-7866

Formed in:
- 4-Coumaroyl-CoA + Cyanidin 3-O-glucoside <=> CoA + H+ + cyanidin 3-(p-coumaroyl)-glucoside (rxn24686, EC 2.3.1.-)
Consumed in:
- cyanidin 3-(p-coumaroyl)-glucoside + UDP-GLUCOSE => UDP + Shisonin (rxn24687, EC 2.4.1.-)
- UDP-glucose + cyanidin 3-(p-coumaroyl)-glucoside => UDP + Shisonin (rxn24688, EC 2.4.1.-)